EC 2.4.1.227: undecaprenyldiphospho-muramoylpentapeptide beta-N-acetylglucosaminyltransferase (part 1 of 2)

Reaction catalysed:
- Mur2Ac(oyl-L-Ala-gamma-D-Glu-L-Lys-D-Ala-D-Ala)-di-trans,octa-cis-undecaprenyl diphosphate + UDP-N-acetyl-alpha-D-glucosamine = beta-D-GlcNAc-(1->4)-Mur2Ac(oyl-L-Ala-gamma-D-Glu-L-Lys-D-Ala-D-Ala)-di-trans,octa-cis-undecaprenyl diphosphate + UDP + H(+)
Other names: MurG transferase; UDP-N-acetylglucosamine--N-acetylmuramyl-(pentapeptide) pyrophosphoryl-undecaprenol N-acetylglucosamine transferase; undecaprenyl-PP-MurNAc-pentapeptide-UDPGlcNAc GlcNAc transferase
Comments:
- The enzyme also works when the lysine residue is replaced by meso-2,6-diaminoheptanedioate (meso-2,6-diaminopimelate, A2pm) combined with adjacent residues through its L-center, as it is in Gram-negative and some Gram-positive organisms.
- The undecaprenol involved is ditrans,octacis-undecaprenol.
Class: Transferases (EC 2.-.-.-) > Glycosyltransferases (EC 2.4.-.-) > Hexosyltransferases (EC 2.4.1.-)
Rhea reactions: Mur2Ac(oyl-L-Ala-gamma-D-Glu-L-Lys-D-Ala-D-Ala)-di-trans,octa-cis-undecaprenyl diphosphate + UDP-N-acetyl-alpha-D-glucosamine = beta-D-GlcNAc-(1->4)-Mur2Ac(oyl-L-Ala-gamma-D-Glu-L-Lys-D-Ala-D-Ala)-di-trans,octa-cis-undecaprenyl diphosphate + UDP + H(+) (RHEA:23192); di-trans,octa-cis-undecaprenyl diphospho-N-acetyl-alpha-D-muramoyl-L-alanyl-D-glutamyl-meso-2,6-diaminopimeloyl-D-alanyl-D-alanine + UDP-N-acetyl-alpha-D-glucosamine = di-trans,octa-cis-undecaprenyl diphospho-[N-acetyl-alpha-D-glucosaminyl-(1->4)]-N-acetyl-alpha-D-muramoyl-L-alanyl-D-glutamyl-meso-2,6-diaminopimeloyl-D-alanyl-D-alanine + UDP + H(+) (RHEA:31227)
Pathways recorded on its proteins:
- Cell wall biogenesis; peptidoglycan biosynthesis (688)

Swiss-Prot proteins (688 in 680 organisms):
- Acetivibrio thermocellus (strain ATCC 27405 / DSM 1237 / JCM 9322 / NBRC 103400 / NCIMB 10682 / NRRL B-4536 / VPI 7372) (Clostridium thermocellum): murG (A3DE27)
- Acidiphilium cryptum (strain JF-5): murG (A5FUL0)
- Acidithiobacillus ferrooxidans (strain ATCC 23270 / DSM 14882 / CIP 104768 / NCIMB 8455) (Ferrobacillus ferrooxidans (strain ATCC 23270)): murG (B7J3V2)
- Acidithiobacillus ferrooxidans (strain ATCC 53993 / BNL-5-31) (Leptospirillum ferrooxidans (ATCC 53993)): murG (B5ELC3)
- Acidothermus cellulolyticus (strain ATCC 43068 / DSM 8971 / 11B): murG (A0LTM3)
- Acidovorax ebreus (strain TPSY) (Diaphorobacter sp. (strain TPSY)): murG (B9MFR2)
- Acidovorax sp. (strain JS42): murG (A1WC06)
- Acinetobacter baumannii (strain AB0057): murG (B7ICE5)
- Acinetobacter baumannii (strain AB307-0294): murG (B7GV73)
- Acinetobacter baumannii (strain ACICU): murG (B2I1J5)
- Acinetobacter baumannii (strain ATCC 17978 / DSM 105126 / CIP 53.77 / LMG 1025 / NCDC KC755 / 5377): murG (A3M9Y1)
- Acinetobacter baumannii (strain AYE): murG (B0V9F5)
- Acinetobacter baumannii (strain SDF): murG (B0VNZ9)
- Acinetobacter baylyi (strain ATCC 33305 / BD413 / ADP1): murG (Q6F703)
- Actinobacillus pleuropneumoniae serotype 3 (strain JL03): murG (B0BRH7)
- Actinobacillus pleuropneumoniae serotype 5b (strain L20): murG (A3MY90)
- Actinobacillus pleuropneumoniae serotype 7 (strain AP76): murG (B3GZK8)
- Aeromonas hydrophila subsp. hydrophila (strain ATCC 7966 / DSM 30187 / BCRC 13018 / CCUG 14551 / JCM 1027 / KCTC 2358 / NCIMB 9240 / NCTC 8049): murG (A0KPX2)
- Aeromonas salmonicida (strain A449): murG (A4SI56)
- Agrobacterium fabrum (strain C58 / ATCC 33970) (Agrobacterium tumefaciens (strain C58)): murG (Q8UDM8)
- Albidiferax ferrireducens (strain ATCC BAA-621 / DSM 15236 / T118) (Rhodoferax ferrireducens): murG (Q21SW9)
- Alcanivorax borkumensis (strain ATCC 700651 / DSM 11573 / NCIMB 13689 / SK2): murG (Q0VS02)
- Aliivibrio fischeri (strain ATCC 700601 / ES114) (Vibrio fischeri): murG (Q5E2Q0)
- Aliivibrio fischeri (strain MJ11) (Vibrio fischeri): murG (B5FB35)
- Aliivibrio salmonicida (strain LFI1238) (Vibrio salmonicida (strain LFI1238)): murG (B6ELH5)
- Alkalilimnicola ehrlichii (strain ATCC BAA-1101 / DSM 17681 / MLHE-1): murG (Q0A6K2)
- Alkaliphilus metalliredigens (strain QYMF): murG (A6TS61)
- Alkaliphilus oremlandii (strain OhILAs) (Clostridium oremlandii (strain OhILAs)): murG (A8MH36)
- Alteromonas mediterranea (strain DSM 17117 / CIP 110805 / LMG 28347 / Deep ecotype): murG (B4RWX9)
- Amoebophilus asiaticus (strain 5a2): murG (B3ET95)
- Anaeromyxobacter dehalogenans (strain 2CP-C): murG (Q2IG27)
- Anaeromyxobacter dehalogenans (strain ATCC BAA-258 / DSM 21875 / 2CP-1): murG (B8J8E8)
- Anaeromyxobacter sp. (strain Fw109-5): murG (A7HH67)
- Anaeromyxobacter sp. (strain K): murG (B4UES1)
- Anaplasma marginale (strain St. Maries): murG (Q5PB22)
- Anoxybacillus flavithermus (strain DSM 21510 / WK1): murG (B7GGI2)
- Aquifex aeolicus (strain VF5): murG (O67238)
- Aromatoleum aromaticum (strain DSM 19018 / LMG 30748 / EbN1) (Azoarcus sp. (strain EbN1)): murG (Q5P6Z6)
- Arthrobacter sp. (strain FB24): murG (A0JV94)
- Azoarcus olearius: murG (A1K3U6)
- Azotobacter vinelandii (strain DJ / ATCC BAA-1303): murG (C1DQ99)
- Bacillus anthracis: murG1 (Q81JG5), murG2 (Q81JE6)
- Bacillus cereus (strain ATCC 10987 / NRS 248): murG1 (Q732F8), murG2 (Q730T5)
- Bacillus cereus (strain ATCC 14579 / DSM 31 / CCUG 7414 / JCM 2152 / NBRC 15305 / NCIMB 9373 / NCTC 2599 / NRRL B-3711): murG1 (Q812W5), murG2 (Q812T8), murG3 (Q812Y1)
- Bacillus cereus (strain ZK / E33L): murG1 (Q636B6), murG2 (Q634T3)
- Bacillus cytotoxicus (strain DSM 22905 / CIP 110041 / 391-98 / NVH 391-98): murG (A7GRN6)
- Bacillus licheniformis (strain ATCC 14580 / DSM 13 / JCM 2505 / CCUG 7422 / NBRC 12200 / NCIMB 9375 / NCTC 10341 / NRRL NRS-1264 / Gibson 46): murG (Q65JY0)
- Bacillus pumilus (strain SAFR-032): murG (A8FCY1)
- Bacillus subtilis (strain 168): murG (P37585)
- Bacillus thuringiensis (strain Al Hakam): murG1 (A0RHC3), murG2 (A0RHT1), murG3 (A0RIN0)
- Bacillus thuringiensis subsp. konkukian (strain 97-27): murG1 (Q6HEQ4), murG2 (Q6HDR3)
- Bacillus velezensis (strain DSM 23117 / BGSC 10A6 / LMG 26770 / FZB42) (Bacillus amyloliquefaciens subsp. plantarum): murG (A7Z4E5)
- Bacteroides fragilis (strain ATCC 25285 / DSM 2151 / CCUG 4856 / JCM 11019 / LMG 10263 / NCTC 9343 / Onslow / VPI 2553 / EN-2): murG (Q5LIJ7)
- Bacteroides fragilis (strain YCH46): murG (Q64ZM1)
- Bacteroides thetaiotaomicron (strain ATCC 29148 / DSM 2079 / JCM 5827 / CCUG 10774 / NCTC 10582 / VPI-5482 / E50): murG (Q8A258)
- Bartonella bacilliformis (strain ATCC 35685 / KC583 / Herrer 020/F12,63): murG (A1UTC5)
- Bartonella henselae (strain ATCC 49882 / DSM 28221 / CCUG 30454 / Houston 1) (Rochalimaea henselae): murG (Q6G2Q5)
- Bartonella quintana (strain Toulouse) (Rochalimaea quintana): murG (Q6G124)
- Bartonella tribocorum (strain DSM 28219 / CCUG 45778 / CIP 105476 / IBS 506): murG (A9IWA5)
- Baumannia cicadellinicola subsp. Homalodisca coagulata: murG (Q1LSW5)
- Bdellovibrio bacteriovorus (strain ATCC 15356 / DSM 50701 / NCIMB 9529 / HD100): murG (Q6MIG1)
- Bifidobacterium adolescentis (strain ATCC 15703 / DSM 20083 / NCTC 11814 / E194a): murG (A1A2E9)
- Bifidobacterium longum (strain DJO10A): murG (B3DQN1)
- Bifidobacterium longum (strain NCC 2705): murG (Q8CY50)
- Bifidobacterium longum subsp. infantis (strain ATCC 15697 / DSM 20088 / JCM 1222 / NCTC 11817 / S12): murG (B7GQ78)
- Blochmanniella floridana: murG (Q7U346)
- Blochmanniella pennsylvanica (strain BPEN): murG (Q493Q1)
- Bordetella avium (strain 197N): murG (Q2KVG0)
- Bordetella bronchiseptica (strain ATCC BAA-588 / NCTC 13252 / RB50) (Alcaligenes bronchisepticus): murG (Q7WFS2)
- Bordetella parapertussis (strain 12822 / ATCC BAA-587 / NCTC 13253): murG (Q7W4B4)
- Bordetella pertussis (strain Tohama I / ATCC BAA-589 / NCTC 13251): murG (Q7VUQ3)
- Bordetella petrii (strain ATCC BAA-461 / DSM 12804 / CCUG 43448 / CIP 107267 / Se-1111R): murG (A9I4V2)
- Borrelia garinii subsp. bavariensis (strain ATCC BAA-2496 / DSM 23469 / PBi) (Borreliella bavariensis): murG (Q660A8)
- Borrelia hermsii (strain HS1 / DAH): murG (B2S1A8)
- Borrelia turicatae (strain 91E135): murG (A1R0I9)
- Borreliella afzelii (strain PKo) (Borrelia afzelii): murG (Q0SM88)
- Borreliella burgdorferi (strain ATCC 35210 / DSM 4680 / CIP 102532 / B31) (Borrelia burgdorferi): murG (O51708)
- Borreliella burgdorferi (strain ZS7) (Borrelia burgdorferi): murG (B7J0L2)
- Bradyrhizobium diazoefficiens (strain JCM 10833 / BCRC 13528 / IAM 13628 / NBRC 14792 / USDA 110): murG (Q89FU7)
- Bradyrhizobium sp. (strain BTAi1 / ATCC BAA-1182): murG (A5EPK4)
- Bradyrhizobium sp. (strain ORS 278): murG (A4YZK3)
- Brucella abortus (strain 2308): murG (Q2YLY5)
- Brucella abortus (strain S19): murG (B2S6Q4)
- Brucella abortus biovar 1 (strain 9-941): murG (Q57C78)
- Brucella anthropi (strain ATCC 49188 / DSM 6882 / CCUG 24695 / JCM 21032 / LMG 3331 / NBRC 15819 / NCTC 12168 / Alc 37) (Ochrobactrum anthropi): murG (A6WZQ6)
- Brucella canis (strain ATCC 23365 / NCTC 10854 / RM-666): murG (A9M690)
- Brucella melitensis biotype 1 (strain ATCC 23456 / CCUG 17765 / NCTC 10094 / 16M): murG (Q8YI66)
- Brucella melitensis biotype 2 (strain ATCC 23457): murG (C0RE70)
- Brucella ovis (strain ATCC 25840 / 63/290 / NCTC 10512): murG (A5VRH7)
- Brucella suis (strain ATCC 23445 / NCTC 10510): murG (B0CHM0)
- Brucella suis biovar 1 (strain 1330): murG (Q8CY39)
- Buchnera aphidicola subsp. Acyrthosiphon pisum (strain 5A): murG (B8D914)
- Buchnera aphidicola subsp. Acyrthosiphon pisum (strain APS) (Acyrthosiphon pisum symbiotic bacterium): murG (P57311)
- Buchnera aphidicola subsp. Acyrthosiphon pisum (strain Tuc7): murG (B8D7B9)
- Buchnera aphidicola subsp. Baizongia pistaciae (strain Bp): murG (P59424)
- Buchnera aphidicola subsp. Schizaphis graminum (strain Sg): murG (Q8K9T4)
- Burkholderia ambifaria (strain ATCC BAA-244 / DSM 16087 / CCUG 44356 / LMG 19182 / AMMD) (Burkholderia cepacia (strain AMMD)): murG (Q0BIK1)
- Burkholderia ambifaria (strain MC40-6): murG (B1YSS4)
- Burkholderia cenocepacia (strain ATCC BAA-245 / DSM 16553 / LMG 16656 / NCTC 13227 / J2315 / CF5610) (Burkholderia cepacia (strain J2315)): murG (B4E6J2)
- Burkholderia cenocepacia (strain HI2424): murG (A0K486)
- Burkholderia lata (strain ATCC 17760 / DSM 23089 / LMG 22485 / NCIMB 9086 / R18194 / 383): murG (Q39JX0)
- Burkholderia mallei (strain ATCC 23344): murG (Q62GS7)
- Burkholderia mallei (strain NCTC 10229): murG (A2S5U5)
- Burkholderia mallei (strain NCTC 10247): murG (A3MR63)
- Burkholderia mallei (strain SAVP1): murG (A1V0R8)
- Burkholderia multivorans (strain ATCC 17616 / 249): murG (A9AI96)
- Burkholderia orbicola (strain AU 1054): murG (Q1BZG3)
- Burkholderia orbicola (strain MC0-3): murG (B1JV78)
- Burkholderia pseudomallei (strain 1106a): murG (A3NZL5)
- Burkholderia pseudomallei (strain 1710b): murG (Q3JND8)
- Burkholderia pseudomallei (strain 668): murG (A3NDW4)
- Burkholderia pseudomallei (strain K96243): murG (Q63QJ7)
- Burkholderia thailandensis (strain ATCC 700388 / DSM 13276 / CCUG 48851 / CIP 106301 / E264): murG (Q2SZI3)
- Burkholderia vietnamiensis (strain G4 / LMG 22486) (Burkholderia cepacia (strain R1808)): murG (A4JB94)
- Caldanaerobacter subterraneus subsp. tengcongensis (strain DSM 15242 / JCM 11007 / NBRC 100824 / MB4) (Thermoanaerobacter tengcongensis): murG (Q8R9G6)
- Caldicellulosiruptor saccharolyticus (strain ATCC 43494 / DSM 8903 / Tp8T 6331): murG (A4XI04)
- Campylobacter fetus subsp. fetus (strain 82-40): murG (A0RP87)
- Campylobacter hominis (strain ATCC BAA-381 / DSM 21671 / CCUG 45161 / LMG 19568 / NCTC 13146 / CH001A): murG (A7I265)
- Campylobacter jejuni (strain RM1221): murG (Q5HU62)
- Campylobacter jejuni subsp. doylei (strain ATCC BAA-1458 / RM4099 / 269.97): murG (A7H2Z9)
- Campylobacter jejuni subsp. jejuni serotype O:2 (strain ATCC 700819 / NCTC 11168): murG (Q9PNQ2)
- Campylobacter jejuni subsp. jejuni serotype O:23/36 (strain 81-176): murG (A1W027)
- Campylobacter jejuni subsp. jejuni serotype O:6 (strain 81116 / NCTC 11828): murG (A8FM88)
- Carboxydothermus hydrogenoformans (strain ATCC BAA-161 / DSM 6008 / Z-2901): murG (Q3AAE6)
- Caulobacter vibrioides (strain ATCC 19089 / CIP 103742 / CB 15) (Caulobacter crescentus): murG (Q9A5A1)
- Caulobacter vibrioides (strain NA1000 / CB15N) (Caulobacter crescentus): murG (B8H091)
- Cellvibrio japonicus (strain Ueda107) (Pseudomonas fluorescens subsp. cellulosa): murG (B3PCM0)
- Cereibacter sphaeroides (strain ATCC 17023 / DSM 158 / JCM 6121 / CCUG 31486 / LMG 2827 / NBRC 12203 / NCIMB 8253 / ATH 2.4.1.) (Rhodobacter sphaeroides): murG (Q3J4M2)
- Cereibacter sphaeroides (strain ATCC 17025 / ATH 2.4.3) (Rhodobacter sphaeroides): murG (A4WQD5)
- Cereibacter sphaeroides (strain ATCC 17029 / ATH 2.4.9) (Rhodobacter sphaeroides): murG (A3PHS8)
- Chelativorans sp. (strain BNC1): murG (Q11GS5)
- Chlamydia abortus (strain DSM 27085 / S26/3) (Chlamydophila abortus): murG (Q5L524)
- Chlamydia caviae (strain ATCC VR-813 / DSM 19441 / 03DC25 / GPIC) (Chlamydophila caviae): murG (Q820E0)
- Chlamydia felis (strain Fe/C-56) (Chlamydophila felis): murG (Q255W4)
- Chlamydia muridarum (strain MoPn / Nigg): murG (Q9PLG2)
- Chlamydia pneumoniae (Chlamydophila pneumoniae): murG (Q9Z702)
- Chlamydia trachomatis serovar A (strain ATCC VR-571B / DSM 19440 / HAR-13): murG (Q3KKT1)
- Chlamydia trachomatis serovar D (strain ATCC VR-885 / DSM 19411 / UW-3/Cx): murG (O84766)
- Chlamydia trachomatis serovar L2 (strain ATCC VR-902B / DSM 19102 / 434/Bu): murG (B0B8Y7)
- Chlamydia trachomatis serovar L2b (strain UCH-1/proctitis): murG (B0BAL6)
- Chlorobaculum parvum (strain DSM 263 / NCIMB 8327) (Chlorobium vibrioforme subsp. thiosulfatophilum): murG (B3QLW4)
- Chlorobaculum tepidum (strain ATCC 49652 / DSM 12025 / NBRC 103806 / TLS) (Chlorobium tepidum): murG (Q8KGD4)
- Chlorobium chlorochromatii (strain CaD3): murG (Q3ANV3)
- Chlorobium limicola (strain DSM 245 / NBRC 103803 / 6330): murG (B3EIK8)
- Chlorobium luteolum (strain DSM 273 / BCRC 81028 / 2530) (Pelodictyon luteolum): murG (Q3B129)
- Chlorobium phaeobacteroides (strain DSM 266 / SMG 266 / 2430): murG (A1BJX8)
- Chlorobium phaeovibrioides (strain DSM 265 / 1930) (Prosthecochloris vibrioformis (strain DSM 265)): murG (A4SH02)
- Chloroherpeton thalassium (strain ATCC 35110 / GB-78): murG (B3QWT7)
- Christiangramia forsetii (strain DSM 17595 / CGMCC 1.15422 / KT0803) (Gramella forsetii): murG (A0M527)
- Chromobacterium violaceum (strain ATCC 12472 / DSM 30191 / JCM 1249 / CCUG 213 / NBRC 12614 / NCIMB 9131 / NCTC 9757 / MK): murG (Q7NPZ9)
- Chromohalobacter israelensis (strain ATCC BAA-138 / DSM 3043 / CIP 106854 / NCIMB 13768 / 1H11) (Chromohalobacter salexigens): murG (Q1QVG7)
- Citrifermentans bemidjiense (strain ATCC BAA-1014 / DSM 16622 / JCM 12645 / Bem) (Geobacter bemidjiensis): murG (B5EBQ1)
- Citrobacter koseri (strain ATCC BAA-895 / CDC 4225-83 / SGSC4696): murG (A8ALK6)
- Clavibacter michiganensis subsp. michiganensis (strain NCPPB 382): murG (A5CS51)
- Clavibacter sepedonicus (Clavibacter michiganensis subsp. sepedonicus): murG (B0RIJ3)
- Clostridioides difficile (strain 630) (Peptoclostridium difficile): murG (Q182Y6)
- Clostridium acetobutylicum (strain ATCC 824 / DSM 792 / JCM 1419 / IAM 19013 / LMG 5710 / NBRC 13948 / NRRL B-527 / VKM B-1787 / 2291 / W): murG (Q97GY4)
- Clostridium beijerinckii (strain ATCC 51743 / NCIMB 8052) (Clostridium acetobutylicum): murG (A6M1F0)
- Clostridium botulinum (strain 657 / Type Ba4): murG (C3L230)
- Clostridium botulinum (strain ATCC 19397 / Type A): murG (A7FX11)
- Clostridium botulinum (strain Alaska E43 / Type E3): murG (B2V1X5)
- Clostridium botulinum (strain Eklund 17B / Type B): murG (B2TLE0)
- Clostridium botulinum (strain Hall / ATCC 3502 / NCTC 13319 / Type A): murG (A5I5J5)
- Clostridium botulinum (strain Kyoto / Type A2): murG (C1FUF9)
- Clostridium botulinum (strain Langeland / NCTC 10281 / Type F): murG (A7GGX9)
- Clostridium botulinum (strain Loch Maree / Type A3): murG (B1KYH7)
- Clostridium botulinum (strain Okra / Type B1): murG (B1IKH3)
- Clostridium kluyveri (strain ATCC 8527 / DSM 555 / NBRC 12016 / NCIMB 10680 / K1): murG (A5MZ55)
- Clostridium novyi (strain NT): murG (A0Q182)
- Clostridium perfringens (strain 13 / Type A): murG (Q8XIQ1)
- Clostridium perfringens (strain ATCC 13124 / DSM 756 / JCM 1290 / NCIMB 6125 / NCTC 8237 / Type A): murG (Q0TNP7)
- Clostridium perfringens (strain SM101 / Type A): murG (Q0SRB4)
- Clostridium tetani (strain Massachusetts / E88): murG (Q893R7)
- Colwellia psychrerythraea (strain 34H / ATCC BAA-681) (Vibrio psychroerythus): murG (Q47VQ9)
- Corynebacterium diphtheriae (strain ATCC 700971 / NCTC 13129 / Biotype gravis): murG (Q6NGC8)
- Corynebacterium efficiens (strain DSM 44549 / YS-314 / AJ 12310 / JCM 11189 / NBRC 100395): murG (Q8FNU0)
- Corynebacterium glutamicum (strain ATCC 13032 / DSM 20300 / JCM 1318 / BCRC 11384 / CCUG 27702 / LMG 3730 / NBRC 12168 / NCIMB 10025 / NRRL B-2784 / 534): murG (Q8NNN5)
- Corynebacterium glutamicum (strain R): murG (A4QFM3)
- Corynebacterium jeikeium (strain K411): murG (Q4JW95)
- Coxiella burnetii (strain CbuG_Q212) (Coxiella burnetii (strain Q212)): murG (B6J2Q3)
- Coxiella burnetii (strain CbuK_Q154) (Coxiella burnetii (strain Q154)): murG (B6J5K3)
- Coxiella burnetii (strain Dugway 5J108-111): murG (A9KER3)
- Coxiella burnetii (strain RSA 331 / Henzerling II): murG (A9NA44)
- Coxiella burnetii (strain RSA 493 / Nine Mile phase I): murG (Q820X3)
- Crocosphaera subtropica (strain ATCC 51142 / BH68) (Cyanothece sp. (strain ATCC 51142)): murG (B1WVP7)
- Cronobacter sakazakii (strain ATCC BAA-894) (Enterobacter sakazakii): murG (A7MIE5)
- Cupriavidus metallidurans (strain ATCC 43123 / DSM 2839 / NBRC 102507 / CH34) (Ralstonia metallidurans): murG (Q1LIM6)
- Cupriavidus necator (strain ATCC 17699 / DSM 428 / KCTC 22496 / NCIMB 10442 / H16 / Stanier 337) (Ralstonia eutropha): murG (Q0K6M4)
- Cupriavidus pinatubonensis (strain JMP 134 / LMG 1197) (Cupriavidus necator (strain JMP 134)): murG (Q46WZ4)
- Cutibacterium acnes (strain DSM 16379 / KPA171202) (Propionibacterium acnes): murG (Q6A9Q2)
- Cytophaga hutchinsonii (strain ATCC 33406 / DSM 1761 / CIP 103989 / NBRC 15051 / NCIMB 9469 / D465): murG (Q11RH5)
- Dechloromonas aromatica (strain RCB): murG (Q47AA4)
- Deinococcus deserti (strain DSM 17065 / CIP 109153 / LMG 22923 / VCD115): murG (C1CW40)
- Deinococcus geothermalis (strain DSM 11300 / CIP 105573 / AG-3a): murG (Q1IXV9)
- Deinococcus radiodurans (strain ATCC 13939 / DSM 20539 / JCM 16871 / CCUG 27074 / LMG 4051 / NBRC 15346 / NCIMB 9279 / VKM B-1422 / R1): murG (Q9RWP0)
- Desulfitobacterium hafniense (strain DSM 10664 / DCB-2): murG (B8FT56)
- Desulfitobacterium hafniense (strain Y51): murG (Q24TE6)
- Desulforamulus reducens (strain ATCC BAA-1160 / DSM 100696 / MI-1) (Desulfotomaculum reducens): murG (A4J2B1)
- Desulforudis audaxviator (strain MP104C): murG (B1I4C4)
- Desulfotalea psychrophila (strain LSv54 / DSM 12343): murG (Q6AJ53)
- Dichelobacter nodosus (strain VCS1703A): murG (A5EY03)
- Dictyoglomus thermophilum (strain ATCC 35947 / DSM 3960 / H-6-12): murG (B5YEL3)
- Dictyoglomus turgidum (strain DSM 6724 / Z-1310): murG (B8E325)
- Ectopseudomonas mendocina (strain ymp) (Pseudomonas mendocina): murG (A4XQS4)
- Elusimicrobium minutum (strain Pei191): murG (B2KE54)
- Enterococcus faecalis (strain ATCC 700802 / V583): murG (O07109)
- Enterococcus hirae: murG (O07670)
- Erwinia tasmaniensis (strain DSM 17950 / CFBP 7177 / CIP 109463 / NCPPB 4357 / Et1/99): murG (B2VD91)
- Erythrobacter litoralis (strain HTCC2594): murG (Q2NCZ0)
- Escherichia coli (strain 55989 / EAEC): murG (B7LFW0)
- Escherichia coli (strain ATCC 8739 / DSM 1576 / NBRC 3972 / NCIMB 8545 / WDCM 00012 / Crooks): murG (B1IR88)
- Escherichia coli (strain K12 / DH10B): murG (B1XC67)
- Escherichia coli (strain K12 / MC4100 / BW2952): murG (C4ZRI5)
- Escherichia coli (strain K12): murG (P17443)
- Escherichia coli (strain SE11): murG (B6HZ67)
- Escherichia coli (strain SMS-3-5 / SECEC): murG (B1LG27)
- Escherichia coli (strain UTI89 / UPEC): murG (Q1RGA5)
- Escherichia coli O127:H6 (strain E2348/69 / EPEC): murG (B7UIE0)
- Escherichia coli O139:H28 (strain E24377A / ETEC): murG (A7ZHI1)
- Escherichia coli O157:H7: murG (Q8X9Y8)
- Escherichia coli O157:H7 (strain EC4115 / EHEC): murG (B5YZC6)
- Escherichia coli O17:K52:H18 (strain UMN026 / ExPEC): murG (B7N7W3)
- Escherichia coli O1:K1 / APEC: murG (A1A7D5)
- Escherichia coli O45:K1 (strain S88 / ExPEC): murG (B7MAL3)
- Escherichia coli O6:H1 (strain CFT073 / ATCC 700928 / UPEC): murG (Q8FL64)
- Escherichia coli O6:K15:H31 (strain 536 / UPEC): murG (Q0TLP9)
- Escherichia coli O7:K1 (strain IAI39 / ExPEC): murG (B7NHJ6)
- Escherichia coli O8 (strain IAI1): murG (B7M133)
- Escherichia coli O81 (strain ED1a): murG (B7MNU9)
- Escherichia coli O9:H4 (strain HS): murG (A7ZW42)
- Escherichia fergusonii (strain ATCC 35469 / DSM 13698 / CCUG 18766 / IAM 14443 / JCM 21226 / LMG 7866 / NBRC 102419 / NCTC 12128 / CDC 0568-73): murG (B7LWF6)
- Exiguobacterium artemiae (strain DSM 17290 / CCUG 55495 / CIP 109462 / JCM 13490 / 255-15) (Exiguobacterium sibiricum): murG (B1YIT7)
- Exiguobacterium sp. (strain ATCC BAA-1283 / AT1b): murG (C4L5U5)
- Finegoldia magna (strain ATCC 29328 / DSM 20472 / WAL 2508) (Peptostreptococcus magnus): murG (B0S0Z5)
- Flavobacterium johnsoniae (strain ATCC 17061 / DSM 2064 / JCM 8514 / BCRC 14874 / CCUG 350202 / NBRC 14942 / NCIMB 11054 / UW101) (Cytophaga johnsonae): murG (A5FIY3)
- Flavobacterium psychrophilum (strain ATCC 49511 / DSM 21280 / CIP 103535 / JIP02/86): murG (A6H195)
- Francisella philomiragia subsp. philomiragia (strain ATCC 25017 / CCUG 19701 / FSC 153 / O#319-036): murG (B0TY93)
- Francisella tularensis subsp. holarctica (strain FTNF002-00 / FTA): murG (A7NDC0)
- Francisella tularensis subsp. holarctica (strain LVS): murG (Q2A2I7)
- Francisella tularensis subsp. holarctica (strain OSU18): murG (Q0BL37)
- Francisella tularensis subsp. mediasiatica (strain FSC147): murG (B2SGS8)
- Francisella tularensis subsp. novicida (strain ATCC 15482 / CCUG 33449 / U112): murG (A0Q766)
- Francisella tularensis subsp. tularensis (strain FSC 198): murG (Q14I26)
- Francisella tularensis subsp. tularensis (strain SCHU S4 / Schu 4): murG (Q5NGM4)
- Francisella tularensis subsp. tularensis (strain WY96-3418): murG (A4IX64)
- Frankia alni (strain DSM 45986 / CECT 9034 / ACN14a): murG (Q0RNP1)
- Frankia casuarinae (strain DSM 45818 / CECT 9043 / HFP020203 / CcI3): murG (Q2JD50)
- Fusobacterium nucleatum subsp. nucleatum (strain ATCC 25586 / DSM 15643 / BCRC 10681 / CIP 101130 / JCM 8532 / KCTC 2640 / LMG 13131 / VPI 4355): murG (Q8R5N5)
- Geobacillus kaustophilus (strain HTA426): murG (Q5L3H6)
- Geobacillus sp. (strain WCH70): murG (C5D4C2)
- Geobacillus thermodenitrificans (strain NG80-2): murG (A4IJS4)
- Geobacter metallireducens (strain ATCC 53774 / DSM 7210 / GS-15): murG (Q39YL9)
- Geobacter sp. (strain M21): murG (C6DZK6)
- Geobacter sulfurreducens (strain ATCC 51573 / DSM 12127 / PCA): murG (Q748D6)
- Geotalea daltonii (strain DSM 22248 / JCM 15807 / FRC-32) (Geobacter daltonii): murG (B9M172)
- Geotalea uraniireducens (strain Rf4) (Geobacter uraniireducens): murG (A5G8K0)
- Gillisella ampelina (strain ATCC BAA-846 / DSM 112012 / S4) (Agrobacterium vitis): murG (B9JY54)
- Glaesserella parasuis serovar 5 (strain SH0165) (Haemophilus parasuis): murG (B8F3B6)
- Gloeobacter violaceus (strain ATCC 29082 / PCC 7421): murG (Q7MBC4)
- Gloeothece citriformis (strain PCC 7424) (Cyanothece sp. (strain PCC 7424)): murG (B7KGH1)
- Gluconobacter oxydans (strain 621H) (Gluconobacter suboxydans): murG (Q5FUJ5)
- Granulibacter bethesdensis (strain ATCC BAA-1260 / CGDNIH1): murG (Q0BV25)
- Haemophilus ducreyi (strain 35000HP / ATCC 700724): murG (Q7U336)
- Haemophilus influenzae (strain 86-028NP): murG (Q4QLF8)
- Haemophilus influenzae (strain ATCC 51907 / DSM 11121 / KW20 / Rd): murG (P45065)
- Haemophilus influenzae (strain PittEE): murG (A5UCW8)
- Haemophilus influenzae (strain PittGG): murG (A5UIR2)
- Hahella chejuensis (strain KCTC 2396): murG (Q2S9Z2)
- Halalkalibacterium halodurans (strain ATCC BAA-125 / DSM 18197 / FERM 7344 / JCM 9153 / C-125) (Bacillus halodurans): murG (Q9K9T0)
- Halorhodospira halophila (strain DSM 244 / SL1) (Ectothiorhodospira halophila (strain DSM 244 / SL1)): murG (A1WYU3)
- Halothermothrix orenii (strain H 168 / OCM 544 / DSM 9562): murG (B8CWJ6)
- Helicobacter acinonychis (strain Sheeba): murG (Q17WB5)
- Helicobacter hepaticus (strain ATCC 51449 / 3B1): murG (Q7U322)
- Helicobacter pylori (strain ATCC 700392 / 26695) (Campylobacter pylori): murG (O25770)
- Helicobacter pylori (strain DSM 105292 / G27): murG (B5Z8F1)
- Helicobacter pylori (strain HPAG1): murG (Q1CSB1)
- Helicobacter pylori (strain J99 / ATCC 700824) (Campylobacter pylori J99): murG (Q9ZK59)
- Helicobacter pylori (strain P12): murG (B6JMZ5)
- Helicobacter pylori (strain Shi470): murG (B2UUR4)
- Herminiimonas arsenicoxydans: murG (A4G8T8)
- Histophilus somni (strain 129Pt) (Haemophilus somnus): murG (Q0I1D3)
- Hydrogenovibrio crunogenus (strain DSM 25203 / XCL-2) (Thiomicrospira crunogena): murG (Q31I59)
- Hyphomonas neptunium (strain ATCC 15444): murG (Q0BXU2)
- Idiomarina loihiensis (strain ATCC BAA-735 / DSM 15497 / L2-TR): murG (Q5R0M1)
- Jannaschia sp. (strain CCS1): murG (Q28NN5)
- Janthinobacterium sp. (strain Marseille) (Minibacterium massiliensis): murG (A6T2F8)
- Klebsiella pneumoniae subsp. pneumoniae (strain ATCC 700721 / MGH 78578): murG (A6T4N3)
- Klebsiella variicola (strain 342) (Klebsiella pneumoniae): murG (B5Y1U7)
- Koribacter versatilis (strain Ellin345): murG (Q1IKH0)
- Lachnoclostridium phytofermentans (strain ATCC 700394 / DSM 18823 / ISDg) (Clostridium phytofermentans): murG (A9KK83)
- Lachnospira eligens (strain ATCC 27750 / DSM 3376 / VPI C15-48 / C15-B4) (Eubacterium eligens): murG (C4Z1B5)
- Lacticaseibacillus casei (strain BL23) (Lactobacillus casei): murG (B3WDY2)
- Lacticaseibacillus paracasei (strain ATCC 334 / BCRC 17002 / CCUG 31169 / CIP 107868 / KCTC 3260 / NRRL B-441) (Lactobacillus paracasei): murG (Q039R7)
- Lactiplantibacillus plantarum (strain ATCC BAA-793 / NCIMB 8826 / WCFS1) (Lactobacillus plantarum): murG (Q88V81)
- Lactobacillus acidophilus (strain ATCC 700396 / NCK56 / N2 / NCFM): murG (Q5FKV2)
- Lactobacillus delbrueckii subsp. bulgaricus (strain ATCC 11842 / DSM 20081 / BCRC 10696 / JCM 1002 / NBRC 13953 / NCIMB 11778 / NCTC 12712 / WDCM 00102 / Lb 14): murG (Q1GAT5)
- Lactobacillus delbrueckii subsp. bulgaricus (strain ATCC BAA-365 / Lb-18): murG (Q04B72)
- Lactobacillus gasseri (strain ATCC 33323 / DSM 20243 / BCRC 14619 / CIP 102991 / JCM 1131 / KCTC 3163 / NCIMB 11718 / NCTC 13722 / AM63): murG (Q042P9)
- Lactobacillus helveticus (strain DPC 4571): murG (A8YUN9)
- Lactobacillus johnsonii (strain CNCM I-12250 / La1 / NCC 533): murG (Q74JY4)
- Lactococcus lactis subsp. cremoris (strain MG1363): murG (A2RJQ4)
- Lactococcus lactis subsp. cremoris (strain SK11): murG (Q02XY0)
- Lactococcus lactis subsp. lactis (strain IL1403) (Streptococcus lactis): murG (Q9CF92)
- Latilactobacillus sakei subsp. sakei (strain 23K) (Lactobacillus sakei subsp. sakei): murG (Q38XM8)
- Lawsonia intracellularis (strain PHE/MN1-00): murG (Q1MPB9)
- Legionella pneumophila (strain Corby): murG (A5IGA6)
- Legionella pneumophila (strain Lens): murG (Q5WY98)
- Legionella pneumophila (strain Paris): murG (Q5X6U5)
- Legionella pneumophila subsp. pneumophila (strain Philadelphia 1 / ATCC 33152 / DSM 7513): murG (Q5ZXC4)
- Leifsonia xyli subsp. xyli (strain CTCB07): murG (Q6AE64)
- Leptospira borgpetersenii serovar Hardjo-bovis (strain JB197): murG (Q04V94)
- Leptospira borgpetersenii serovar Hardjo-bovis (strain L550): murG (Q04Y82)
- Leptospira interrogans serogroup Icterohaemorrhagiae serovar Lai (strain 56601): murG (Q8F4J1)
- Leptospira interrogans serogroup Icterohaemorrhagiae serovar copenhageni (strain Fiocruz L1-130): murG (Q72R84)
- Leuconostoc citreum (strain KM20): murG (B1MXW0)
- Leuconostoc mesenteroides subsp. mesenteroides (strain ATCC 8293 / DSM 20343 / BCRC 11652 / CCM 1803 / JCM 6124 / NCDO 523 / NBRC 100496 / NCIMB 8023 / NCTC 12954 / NRRL B-1118 / 37Y): murG (Q03W35)
- Levilactobacillus brevis (strain ATCC 367 / BCRC 12310 / CIP 105137 / JCM 1170 / LMG 11437 / NCIMB 947 / NCTC 947) (Lactobacillus brevis): murG (Q03QH5)
- Ligilactobacillus salivarius (strain UCC118) (Lactobacillus salivarius): murG (Q1WTA0)
- Limosilactobacillus fermentum (strain NBRC 3956 / LMG 18251) (Lactobacillus fermentum): murG (B2GB78)
- Limosilactobacillus reuteri (strain DSM 20016) (Lactobacillus reuteri): murG (A5VJ33)
- Limosilactobacillus reuteri subsp. reuteri (strain JCM 1112) (Lactobacillus reuteri): murG (B2G6K5)
